Macf1 (MGI:MGI:108559)
GO-CAM causal activity model. Organism: Mus musculus.

Annotated activities:
- Macf1 has actin binding [direct assay: PMID 14636561]
- Macf1 has microtubule binding [direct assay: PMID 14636561]
- Macf1 acts causally upstream of or within establishment or maintenance of cell polarity (occurs in endodermal cell) [mutant phenotype: PMID 14636561]
- Macf1 acts causally upstream of or within Wnt signaling pathway [mutant phenotype: PMID 16815997]
- Macf1 acts causally upstream of or within mesoderm formation (results in formation of anatomical entity primitive streak) [mutant phenotype: PMID 16815997]
- Macf1 acts causally upstream of or within mesoderm formation (results in formation of anatomical entity embryo mesoderm) [mutant phenotype: PMID 16815997]
- Macf1 acts causally upstream of or within cell migration (occurs in endodermal cell) [mutant phenotype: PMID 14636561]
- Macf1 acts causally upstream of or within post-translational protein targeting to endoplasmic reticulum membrane [mutant phenotype: PMID 16815997]
- Macf1 acts causally upstream of or within intracellular protein localization [sequence orthology: GO_REF:0000008]
- Macf1 has protein binding; input Lrp6 [physical interaction: PMID 16815997]
- Macf1 has protein binding; input Eef1a1 [physical interaction: PMID 21689717]
- Macf1 has protein binding; input Axin1 [physical interaction: PMID 16815997]
Other statements:
- Macf1 (located in actin cytoskeleton) [direct assay: PMID 14636561]
- Macf1 (located in cell cortex) [sequence orthology: GO_REF:0000008]
- Macf1 (located in microtubule cytoskeleton) [direct assay: PMID 14636561]
- Macf1 (located in postsynaptic density) [direct assay: PMID 17114649]